Organism: Psychromonadaceae/Aeromonadales
Source: RegPrecise 3
Regulator type: Transcription factor
Regulation mode: repressor
Genomes: Moritella sp. PE36 (5 genes); Psychromonas sp. CNPT3 (4 genes); Psychromonas ingrahamii 37 (6 genes); Aeromonas hydrophila subsp. hydrophila ATCC 7966 (7 genes); Aeromonas salmonicida subsp. salmonicida A449 (8 genes); Tolumonas auensis DSM 9187 (4 genes)
Most common sites: CCTCACTATCTTGTAG, ACACTATATCTTGTGA, TCCCTCTATCTTGTAT, ACACTACATCTTGTGT, ACACTACATATTGTGT, CACCTATATATAGTGT

Regulated gene orthologs, most conserved first:
- nrdD (Ribonucleotide reductase of class III (anaerobic), large subunit (EC 1.17.4.2)): 6 of 6 genomes (PE36_17942, PCNPT3_10895, Ping_0739, AHA_1231, ASA_1222, Tola_0418)
- nrdA (Ribonucleotide reductase of class Ia (aerobic), alpha subunit (EC 1.17.4.1)): 5 of 6 genomes (PE36_09743, Ping_1112, AHA_2333, ASA_1946, Tola_1429)
- nrdB (Ribonucleotide reductase of class Ia (aerobic), beta subunit (EC 1.17.4.1)): 5 of 6 genomes (PE36_09738, Ping_1109, AHA_2334, ASA_1945, Tola_1428)
- yfaE (Ferredoxin): 5 of 6 genomes (PE36_09733, Ping_1108, AHA_2335, ASA_1944, Tola_1427)
- nrdG (Ribonucleotide reductase of class III (anaerobic), activating protein (EC 1.97.1.4)): 5 of 6 genomes (PE36_17947, PCNPT3_10890, Ping_0741, AHA_1232, ASA_1224)
- nrdJa (Ribonucleotide reductase of class II (coenzyme B12-dependent) (EC 1.17.4.1)): 2 of 6 genomes (AHA_0870, ASA_3420)
- nrdJb (Ribonucleotide reductase of class II (coenzyme B12-dependent), alpha subunit (EC 1.17.4.1)): 2 of 6 genomes (AHA_0871, ASA_3419)
- nrdB2 (Ribonucleotide reductase of class Ia (aerobic), beta subunit (EC 1.17.4.1)): 1 of 6 genomes (PCNPT3_00476)
- nrdA2 (Ribonucleotide reductase of class Ia (aerobic), alpha subunit (EC 1.17.4.1)): 1 of 6 genomes (PCNPT3_00471)

Regulog: NrdR - Psychromonadaceae/Aeromonadales
Biological process: Deoxyribonucleotide biosynthesis
Effector: Deoxyribonucleotides
Regulator family: NrdR
